nisoxetine
organism not stated, Comparative Toxicogenomics Database, MeSH C011386

Nisoxetine results in decreased activity of protein:
- SLC6A2 (PMID 17505018)
